FruR regulon
Erwinia carotovora subsp. atroseptica SCRI1043, RegPrecise 3

Biological process: Central carbohydrate metabolism
Effector: Fructose-1-phosphate; Fructose-1,6-diphosphate
Regulator family: LacI
Regulator locus tag: ECA3827
Regulog: FruR - Enterobacteriales
Regulator type: Transcription factor
Regulation mode: activator (repressor)
Size: 33 genes in 14 operons
Method: comparative genomics reconstruction; positions are relative to the first gene's start codon

Regulated operons:
Operon icdA
  Site: GCTGAATCGTTTAACT at -176 (score 5.1)
  icdA (ECA2439): Isocitrate dehydrogenase [NADP] (EC 1.1.1.42)
Operon adhE
  Site: GCTGAATGGTGTCAGC at -338 (score 4.7)
  adhE (ECA2326): Alcohol dehydrogenase (EC 1.1.1.1); Acetaldehyde dehydrogenase (EC 1.2.1.10)
Operon fruB-fruK-fruA
  Site: GCTGAAACGATTCAAC at -37 (score 5.3)
  fruB (ECA2729): Fructose-specific phosphocarrier protein HPr (EC 2.7.1.69) / PTS system, fructose-specific IIA component (EC 2.7.1.69)
  fruK (ECA2728): 1-phosphofructokinase (EC 2.7.1.56)
  fruA (ECA2727): PTS system, fructose-specific IIB component (EC 2.7.1.69) / PTS system, fructose-specific IIC component (EC 2.7.1.69)
Operon pfkA
  Site: CCTGAATCAATTCAGC at -136 (score 5.1)
  pfkA (ECA4307): 6-phosphofructokinase (EC 2.7.1.11)
Operon pykF
  Site: ATTGAATGGTTTCAGC at -241 (score 4.7)
  pykF (ECA1867): Pyruvate kinase (EC 2.7.1.40)
Operon ppsA
  Site: GGTTGATCGATTCACC at -117 (score 4.4)
  ppsA (ECA1853): Phosphoenolpyruvate synthase (EC 2.7.9.2)
Operon epd-pgk-fbaA
  Site: GCTGAAGCGTTTCAGT at -119 (score 5.4)
  epd (ECA3913): D-erythrose-4-phosphate dehydrogenase (EC 1.2.1.72)
  pgk (ECA3912): Phosphoglycerate kinase (EC 2.7.2.3)
  fbaA (ECA3911): Fructose-bisphosphate aldolase class II (EC 4.1.2.13)
Operon tpiA
  Site: GTTGAACCGATTAAGC at -185 (score 4.6)
  tpiA (ECA4272): Triosephosphate isomerase (EC 5.3.1.1)
Operon nuoA-nuoB-nuoD-nuoE-nuoF-nuoG-nuoH-nuoI-nuoJ-nuoK-nuoL-nuoM-nuoN
  Site: ACTGACTCGATTTAGC at -258 (score 4.4)
  nuoA (ECA3028): NADH dehydrogenase I chain A
  nuoB (ECA3027): NADH dehydrogenase I chain B
  nuoD (ECA3026): NADH dehydrogenase I chain C,D
  nuoE (ECA3025): NADH dehydrogenase I chain E
  nuoF (ECA3024): NADH dehydrogenase I chain F
  nuoG (ECA3023): NADH dehydrogenase I chain G
  nuoH (ECA3022): NADH dehydrogenase I chain H
  nuoI (ECA3021): NADH-quinone oxidoreductase chain I
  nuoJ (ECA3020): NADH dehydrogenase I chain J
  nuoK (ECA3019): NADH dehydrogenase I chain K
  nuoL (ECA3018): NADH dehydrogenase I chain L
  nuoM (ECA3017): NADH dehydrogenase I chain M
  nuoN (ECA3016): NADH dehydrogenase I chain N
Operon dctA
  Site: GCTGACGTGATTCAGC at -159 (score 4.3)
  dctA (ECA4362): Aerobic C4-dicarboxylate transporter for fumarate, L-malate, D-malate, succunate, aspartate
Operon crp
  Site: GCTGAAGCGAGACAAC at -296 (score 4.4)
  crp (ECA4064): Catabolite gene activator (cAMP receptor protein), CRP family
Operon pdhR-aceE-aceF
  Site: ATTTAAACGGTTCAGC at -254 (score 4.1)
  pdhR (ECA3790): Transcriptional repressor for pyruvate dehydrogenase, GntR family
  aceE (ECA3789): Pyruvate dehydrogenase E1 component (EC 1.2.4.1)
  aceF (ECA3788): Dihydrolipoamide acetyltransferase component of pyruvate dehydrogenase complex (EC 2.3.1.12)
Operon gapA-yeaD
  Site: ATTGACACGATTCCGC at -93 (score 3.7)
  gapA (ECA2344): NAD-dependent glyceraldehyde-3-phosphate dehydrogenase (EC 1.2.1.12)
  yeaD (ECA2345): Aldose 1-epimerase family protein YeaD
Operon gpmA
  Site: GCTGAAACGGTAAAGC at -150 (score 4.5)
  gpmA (ECA1382): Phosphoglycerate mutase (EC 5.4.2.1)
